Caption: A schematic representation of gene expression regulation during the induction of embryogenic callus from explants in the banana cultivar MJ. The depth of the orange color in the oval signifies the importance of the involved signaling pathways, with darker hues indicating a higher likelihood of involvement. Genes highlighted in gray denote the presence of both A and B alleles, while those in blue indicate alleles specific to A or B. The auxin signaling pathway genes are primarily responsible for the induction of embryonic callus in bananas, with significant contributions from the MAPK signaling pathway, as well as the ABA, Ethylene, and BR pathways. Importantly, transcription factors such as LBD, WIND, and CYCD3, previously identified as key players in callus induction, are also integral to the formation of embryogenic callus in bananas, establishing a comprehensive regulatory network. Furthermore, our findings indicate that the predominant cause of browning in banana embryogenic callus is the marked upregulation of genes involved in the phenylalanine and flavonoid biosynthesis pathways, resulting in the accumulation of these compounds and potentially leading to browning
Paper: Allelic Expression Dynamics of Regulatory Factors During Embryogenic Callus Induction in ABB Banana (Musa spp. cv. Bengal, ABB Group). Xiaobing Zhao, et al. Plants (Basel). 2025 Mar;14(5). PMC11902074, F8
Pathway figure: Gene expression regulation during the induction of embryogenic callus from explants in the banana cultivar MJ
